Reactions with no subsystem in Clostridium acetobutylicum ATCC 824 (part 3 of 6)
Subsystem of OptFlux repository model iCac802, a genome-scale metabolic model of Clostridium acetobutylicum ATCC 824. It holds 1203 reactions and 665 genes.

435. ipdp + dmpp --> ppi + grdp (R0773)
   Isopentenyldiphosphate + DMAPP → PPi + Geranyldiphosphate  (cytoplasm)
   Genes: CAC2080

436. ipdp <==> dmpp (R1690)
   Isopentenyldiphosphate ⇌ DMAPP  (cytoplasm)

437. nadh + h + h2mb4p --> h2o + nad + dmpp (R0681)
   NADH + H+ + 1-Hydroxy-2-methyl-2-butenyl 4-diphosphate → NAD + H2O + DMAPP  (cytoplasm)
   Genes: CAC1847

438. nadph + h + h2mb4p --> h2o + nadp + dmpp (R0683)
   H+ + NADPH + 1-Hydroxy-2-methyl-2-butenyl 4-diphosphate → NADP + H2O + DMAPP  (cytoplasm)
   Genes: CAC1847

439. nadph + h + h2mb4p --> h2o + nadp + ipdp (R1574)
   H+ + NADPH + 1-Hydroxy-2-methyl-2-butenyl 4-diphosphate → NADP + H2O + Isopentenyldiphosphate  (cytoplasm)

440. (2) h + fdxrd + no3 --> h2o + no2 + fdxox (R1449)
   2 H+ + Reducedferredoxin + Nitrate → H2O + Nitrite + Oxidizedferredoxin  (cytoplasm)

441. nad + h + fdxrd --> nadh + fdxox (R1563)
   NAD + H+ + Reducedferredoxin → NADH + Oxidizedferredoxin  (cytoplasm)
   Genes: CAP0141 and CAP0142

442. nadp + h + fdxrd --> nadph + fdxox (R1583)
   H+ + NADP + Reducedferredoxin → NADPH + Oxidizedferredoxin  (cytoplasm)
   Genes: CAP0141 and CAP0142

443. o2 + asp-L --> h2o2 + h + iasp (R0376)
   O2 + L-Aspartate → H+ + H2O2 + Iminoaspartate  (cytoplasm)
   Genes: CAC1024

444. atp + asp-L + 5aizc --> adp + pi + (2) h + 25aics (R0486)
   ATP + L-Aspartate + 5'-Phosphoribosyl-4-carboxy-5-aminoimidazole → 2 H+ + Phosphate + ADP + SAICAR  (cytoplasm)
   Genes: CAC1391

445. asp-L <==> nh4 + fum (R0568)
   L-Aspartate → NH3 + Fumarate  (cytoplasm)
   Genes: CAC1652

446. fum + fadh2 --> fad + succ (R1683)
   FADH2 + Fumarate → FAD + Succinate  (cytoplasm) Closed in the default model.

447. atp + asp-L + h <==> adp + 4pasp (R0649)
   H+ + ATP + L-Aspartate ⇌ 4-Phospho-L-aspartate + ADP  (cytoplasm)
   Genes: CAC1810 or CAC0278

448. nadph + 4pasp --> nadp + pi + aspsa (R0006)
   NADPH + 4-Phospho-L-aspartate → NADP + Phosphate + L-Aspartate4-semialdehyde  (cytoplasm)
   Genes: CAC0022 or CAC0568

449. nadp + hom-L <==> nadph + h + aspsa (R0359)
   NADP + L-Homoserine ⇌ H+ + NADPH + L-Aspartate4-semialdehyde  (cytoplasm)
   Genes: CAC0998 Closed in the default model.

450. nad + hom-L <==> nadh + h + aspsa (R0360)
   NAD + L-Homoserine ⇌ NADH + H+ + L-Aspartate4-semialdehyde  (cytoplasm)
   Genes: CAC0998

451. h2o + atp + asp-L + gln-L --> ppi + amp + glu-L  + asn-L (R0833)
   H2O + ATP + L-Glutamine + L-Aspartate → PPi + AMP + L-Glutamate + L-Asparagine  (cytoplasm)
   Genes: CAC2243

452. asp-L + cbp --> pi + (2) h + cbasp (R0982)
   Carbamoylphosphate + L-Aspartate → 2 H+ + Phosphate + N-Carbamoyl-L-aspartate  (cytoplasm)
   Genes: CAC2653 and CAC2654

453. h2o + dhor-S <==> h + cbasp (R0152)
   H2O + S-Dihydroorotate ⇌ H+ + N-Carbamoyl-L-aspartate  (cytoplasm)
   Genes: CAC0519

454. asp-L + h --> co2 + ala-B (R1088)
   H+ + L-Aspartate → CO2 + beta-Alanine  (cytoplasm)
   Genes: CAC2916

455. atp + ala-B + pant-R --> ppi + amp + pnto-R (R1086)
   ATP + beta-Alanine + Pantoate → PPi + AMP + PAN  (cytoplasm)
   Genes: CAC2915

456. atp + pnto-R <==> adp + 4ppan (R1209)
   ATP + PAN ⇌ ADP + 4-phosphopantothenate  (cytoplasm)
   Genes: CAC3200

457. atp + cys-L + 4ppan --> ppi + amp + 4ppcys (R0591)
   ATP + L-Cysteine + 4-phosphopantothenate → PPi + AMP + (R)-4'-Phosphopantothenoyl-L-cysteine  (cytoplasm)
   Genes: CAC1720

458. h + 4ppcys --> co2 + pan4p (R0590)
   H+ + (R)-4'-Phosphopantothenoyl-L-cysteine → CO2 + Phosphopantetheine  (cytoplasm)
   Genes: CAC1720

459. atp + pan4p <==> ppi + dpcoa (R0597)
   ATP + Phosphopantetheine ⇌ PPi + Dephospho-CoA  (cytoplasm)
   Genes: CAC1738

460. atp + dpcoa --> adp + coa (R0393)
   ATP + Dephospho-CoA → ADP + CoA  (cytoplasm)
   Genes: CAC1099

461. h2o + ACP <==> pan4p + apoACP (R1520)
   H2O + ACP ⇌ apo-ACP + Phosphopantetheine  (cytoplasm) Closed in the default model.

462. atp + ptth <==> adp  + pan4p (R1553)
   ATP + Pantetheine ⇌ ADP + Phosphopantetheine  (cytoplasm)

463. atp + ptcys <==> adp  + 4ppcys (R1208)
   ATP + N-Pantothenoylcysteine ⇌ ADP + (R)-4'-Phosphopantothenoyl-L-cysteine  (cytoplasm)
   Genes: CAC3200

464. ctp + cys-L + 4ppan --> ppi + cmp + 4ppcys (R0592)
   CTP + L-Cysteine + 4-phosphopantothenate → PPi + CMP + (R)-4'-Phosphopantothenoyl-L-cysteine  (cytoplasm)
   Genes: CAC1720

465. gtp + asp-L + imp --> pi + gdp + (2) h + dcamp (R1332)
   GTP + L-Aspartate + IMP → 2 H+ + Phosphate + GDP + Adenylosuccinate  (cytoplasm)
   Genes: CAC3593

466. atp + nh4 + asp-L --> ppi + amp  + asn-L (R1534)
   NH3 + ATP + L-Aspartate → PPi + AMP + L-Asparagine  (cytoplasm) Closed in the default model.

467. h2o + gln-L + prpp --> ppi + glu-L + pram (R0488)
   H2O + PRPP + L-Glutamine → PPi + L-Glutamate + 5-Phosphoribosylamine  (cytoplasm)
   Genes: CAC1392

468. h2o + atp + gln-L + fgam --> adp + pi + glu-L + h + fpram (R0570)
   H2O + ATP + L-Glutamine + N-Formyl-GAR → H+ + Phosphate + ADP + L-Glutamate + 5'-Phosphoribosylformylglycinamidine  (cytoplasm)
   Genes: CAC1655

469. atp + fpram <==> adp + pi + h + air (R0490)
   ATP + 5'-Phosphoribosylformylglycinamidine ⇌ H+ + Phosphate + ADP + AIR  (cytoplasm)
   Genes: CAC1393

470. atp + hco3 + air --> adp + pi + h + 5aizc (R0483)
   ATP + H2CO3 + AIR → H+ + Phosphate + ADP + 5'-Phosphoribosyl-4-carboxy-5-aminoimidazole  (cytoplasm)
   Genes: CAC1390

471. h + 5caiz <==>  5aizc (R0482)
   H+ + 5-phosphoribosyl-5-carboxyaminoimidazole ⇌ 5'-Phosphoribosyl-4-carboxy-5-aminoimidazole  (cytoplasm)
   Genes: CAC1390

472. h + 5aizc --> co2 + air (R0484)
   H+ + 5'-Phosphoribosyl-4-carboxy-5-aminoimidazole → CO2 + AIR  (cytoplasm)
   Genes: CAC1390 Closed in the default model.

473. h2o + (2) atp + gln-L + hco3 --> (2) adp + pi + glu-L + h + cbp (R0975)
   H2O + 2 ATP + L-Glutamine + H2CO3 → H+ + Phosphate + 2 ADP + L-Glutamate + Carbamoylphosphate  (cytoplasm)
   Genes: CAC2644 and CAC2645 Closed in the default model.

474. atp + co2 + nh4 <==> adp + (1) h + cbp (R1533)
   NH3 + ATP + CO2 ⇌ H+ + ADP + Carbamoylphosphate  (cytoplasm)

475. h2o + atp + gln-L + xmp --> ppi + amp + glu-L + h + gmp (R1000)
   H2O + ATP + L-Glutamine + XMP → H+ + PPi + AMP + L-Glutamate + GMP  (cytoplasm)
   Genes: CAC2700

476. rdmbzi + agdpcbi <==> gmp + adocbl (R0479)
   Adenosylcobinamide-GDP + alpha-Ribazole ⇌ GMP + Calomide  (cytoplasm)
   Genes: CAC1384

477. atp + gmp <==> adp + gdp (R0584)
   ATP + GMP ⇌ ADP + GDP  (cytoplasm)
   Genes: CAC1718

478. datp + gmp <==> gdp + dadp (R0585)
   dATP + GMP ⇌ GDP + dADP  (cytoplasm)
   Genes: CAC1718 Closed in the default model.

479. atp + damp <==> adp + dadp (R1165)
   ATP + dAMP ⇌ ADP + dADP  (cytoplasm)
   Genes: CAC3112

480. h2o + gmp --> pi + h + gsn (R0696)
   H2O + GMP → H+ + Phosphate + Guanosine  (cytoplasm)
   Genes: CAC1963 or CAC0353 Closed in the default model.

481. pi + h + gsn <==> gua + r1p (R0757)
   H+ + Phosphate + Guanosine ⇌ Guanine + Ribose 1-phosphate  (cytoplasm)
   Genes: CAC2064

482. prpp + gua --> ppi + gmp (R1214)
   PRPP + Guanine → PPi + GMP  (cytoplasm)
   Genes: CAC3203

483. nadph + (2) h + gmp --> nadp + nh4 + imp (R1282)
   2 H+ + NADPH + GMP → NADP + NH3 + IMP  (cytoplasm)
   Genes: CAC3471

484. h2o + imp --> pi + h + ins (R0705)
   H2O + IMP → H+ + Phosphate + Inosine  (cytoplasm)
   Genes: CAC1963 or CAC0353

485. h2o + nad + imp <==> nadh + h + xmp (R1002)
   NAD + H2O + IMP ⇌ NADH + H+ + XMP  (cytoplasm)
   Genes: CAC2701 or CAC3674

486. atp + nh4 + xmp <==> ppi + amp + (1) h + gmp (R1535)
   NH3 + ATP + XMP ⇌ H+ + PPi + AMP + GMP  (cytoplasm) Closed in the default model.

487. r1p <==> r5p (R0761)
   Ribose 1-phosphate ⇌ ribose-5-phosphate  (cytoplasm)
   Genes: CAC2065

488. atp + r5p <==> amp + prpp (R1221)
   ATP + ribose-5-phosphate ⇌ PRPP + AMP  (cytoplasm)
   Genes: CAC3221 or CAC0819

489. ppi + aicar <==> prpp + 5-Amino-4-imidazolecarboxyamide (R0845)
   PPi + AICAR ⇌ PRPP + 5-Amino-4-imidazolecarboxyamide  (cytoplasm)
   Genes: CAC2275

490. anth + prpp --> ppi + pran (R1178)
   PRPP + Anthranilate → PPi + N-5-phosphoribosyl-anthranilate  (cytoplasm)
   Genes: CAC3161

491. pran <==> 2cpr5p (R1174)
   N-5-phosphoribosyl-anthranilate ⇌ 1-(2-carboxyphenylamino)-1-deoxyribulose 5-phosphate  (cytoplasm)
   Genes: CAC3159

492. h + 2cpr5p --> h2o + co2 + 3ig3p (R1176)
   H+ + 1-(2-carboxyphenylamino)-1-deoxyribulose 5-phosphate → H2O + CO2 + Indoleglycerol phosphate  (cytoplasm)
   Genes: CAC3160

493. ser-L + 3ig3p <==> h2o + trp-L + g3p (R1170)
   L-Serine + Indoleglycerol phosphate → H2O + Glyceraldehyde3-phosphate + L-Tryptophan  (cytoplasm)
   Genes: CAC3157 and CAC3158

494. atp + trp-L + (1) h + trnatrp <==> ppi + amp + trptrna (R1539)
   H+ + ATP + L-Tryptophan + tRNA(Trp) ⇌ PPi + AMP + L-Tryptophanyl-tRNA(Trp)  (cytoplasm)

495. tagdp-D <==> dhap + g3p (R1109)
   D-Tagatose 1,6-biphosphate ⇌ Glyceraldehyde3-phosphate + Glycerone-phosphate  (cytoplasm)
   Genes: CAC2952

496. dhap --> pi + h + mthgxl (R0554)
   Glycerone-phosphate → H+ + Phosphate + 2-Oxopropanal  (cytoplasm)
   Genes: CAC1604

497. nadph + h + mthgxl <==> nadp + acetol (R1245)
   H+ + NADPH + 2-Oxopropanal ⇌ NADP + Acetol  (cytoplasm)
   Genes: CAC3298 and CAC3299

498. nadp + glyc3p <==> nadph + h + dhap (R0577)
   NADP + Glycerol-3-phosphate ⇌ H+ + NADPH + Glycerone-phosphate  (cytoplasm)
   Genes: CAC1712 Closed in the default model.

499. nad + glyc3p <==> nadh + h + dhap (R0578)
   NAD + Glycerol-3-phosphate ⇌ NADH + H+ + Glycerone-phosphate  (cytoplasm)
   Genes: CAC1712

500. fdp <==> dhap + g3p (R1373)
   D-fructose-1,6-bisphosphate ⇌ Glyceraldehyde3-phosphate + Glycerone-phosphate  (cytoplasm)
   Genes: CAP0064 or CAC0827

501. 3ig3p <==> g3p + indole (R1172)
   Indoleglycerol phosphate ⇌ Glyceraldehyde3-phosphate + indol  (cytoplasm)
   Genes: CAC3157 and CAC3158

502. ser-L + indole <==> h2o + trp-L (R1171)
   L-Serine + indol → H2O + L-Tryptophan  (cytoplasm)
   Genes: CAC3157 and CAC3158

503. h2o + adprib <==> amp  + r5p (R1505)
   H2O + ADPribose ⇌ AMP + ribose-5-phosphate  (cytoplasm)

504. h2o + atp + gln-L + utp --> adp + pi + glu-L + ctp + (2) h (R1076)
   H2O + UTP + ATP + L-Glutamine → 2 H+ + Phosphate + CTP + ADP + L-Glutamate  (cytoplasm)
   Genes: CAC2892

505. h2o + ctp + h --> nh4 + utp (R0010)
   H+ + H2O + CTP → NH3 + UTP  (cytoplasm)
   Genes: CAC0025 Closed in the default model.

506. utp + tag6p-D --> udp  + tagdp-D (R0143)
   UTP + D-Tagatose 6-phosphate → D-Tagatose 1,6-biphosphate + UDP  (cytoplasm)
   Genes: CAC0517

507. utp + Cytidine <==> udp + cmp (R0205)
   UTP + Cytidine ⇌ CMP + UDP  (cytoplasm)
   Genes: CAC0672 Closed in the default model.

508. utp + trdrd --> h2o + dutp + trdox (R0396)
   UTP + trdrd → H2O + dUTP + trdox  (cytoplasm)
   Genes: CAC1209 or CAC0480 Closed in the default model.

509. utp + g1p <==> ppi + udpg (R0839)
   UTP + Glucose-1-phosphate ⇌ PPi + UDP-glucose  (cytoplasm)
   Genes: CAC2250 or CAC2335 Closed in the default model.

510. udpg <==> udpgal (R0503)
   UDP-glucose ⇌ UDP-galactose  (cytoplasm)
   Genes: CAC1429 or CAC2960 or CAC0731

511. udpgal <==> udpgalfur (R0815)
   UDP-galactose ⇌ UDP-D-galacto-1,4-furanose  (cytoplasm)
   Genes: CAC2169

512. udpg + gal1p <==> udpgal + g1p (R1036)
   UDP-glucose + D-Galactose 1-phosphate ⇌ UDP-galactose + Glucose-1-phosphate  (cytoplasm)
   Genes: CAC2844 and CAC2961

513. utp + gal1p <==> ppi + udpgal (R1037)
   UTP + D-Galactose 1-phosphate ⇌ PPi + UDP-galactose  (cytoplasm)
   Genes: CAC2844 or CAC2961

514. pi + h + glycogen <==> g1p + glycogenb (R0572)
   H+ + Phosphate + Glycogen ⇌ Glucose-1-phosphate + glycogen(n-1)  (cytoplasm)
   Genes: CAC1664

515. atp + g1p <==> ppi + adpglc (R0830)
   ATP + Glucose-1-phosphate ⇌ PPi + ADPglucose  (cytoplasm)
   Genes: CAC2237 and CAC2238

516. adpglc + h2o --> amp + g1p (R0831)
   H2O + ADPglucose → AMP + Glucose-1-phosphate  (cytoplasm)
   Genes: CAC2239

517. g1p <==> g6p (R0859)
   Glucose-1-phosphate ⇌ D-glucose-6-phosphate  (cytoplasm)
   Genes: CAC2337

518. h2o + suc6p <==> g6p + fru (R0123)
   H2O + 6-Phosphosucrose ⇌ D-Fructose + D-glucose-6-phosphate  (cytoplasm)
   Genes: CAC0425 Closed in the default model.

519. h + glc-D + Protein N-pros-phosphohistidine <==> g6p + Protein histidine (R0160)
   H+ + Protein N-pros-phosphohistidine + D-Glucose ⇌ Protein histidine + D-glucose-6-phosphate  (cytoplasm)
   Genes: CAC0570 and CAC1354 and CAC2995 and CAC3425 and CAC3427 Closed in the default model.

520. atp + glc-D <==> adp + g6p (R0943)
   ATP + D-Glucose ⇌ ADP + D-glucose-6-phosphate  (cytoplasm)
   Genes: CAC2613

521. g6p <==> g6p-B (R0993)
   D-glucose-6-phosphate ⇌ beta-D-Glucose 6-phosphate  (cytoplasm)
   Genes: CAC2680 Closed in the default model.

522. g1p-B <==> g6p-B (R0945)
   beta-D-Glucose 1-phosphate ⇌ beta-D-Glucose 6-phosphate  (cytoplasm)
   Genes: CAC2614

523. h2o + salc6p <==> g6p-B + 2hxmp (R1359)
   H2O + Salicin-6P ⇌ beta-D-Glucose 6-phosphate + Saligenin  (cytoplasm)
   Genes: CAP0010 or CAC1084 or CAC1405 or CAC1408 or CAC0743 Closed in the default model.

524. h2o + arbt6p <==> hqn + g6p-B (R1360)
   H2O + Arbutin-6P ⇌ beta-D-Glucose 6-phosphate + Quinol  (cytoplasm)
   Genes: CAP0010 or CAC1084 or CAC1405 or CAC1408 or CAC0743

525. h2o + arbt6p <==> g6p + hqn (R1363)
   H2O + Arbutin-6P ⇌ D-glucose-6-phosphate + Quinol  (cytoplasm)
   Genes: CAP0010 or CAC1084 or CAC1405 or CAC1408 or CAC0743 Closed in the default model.

526. h2o + salc6p <==> g6p + 2hxmp (R1361)
   H2O + Salicin-6P ⇌ D-glucose-6-phosphate + Saligenin  (cytoplasm)
   Genes: CAP0010 or CAC1084 or CAC1405 or CAC1408 or CAC0743

527. nadp + g6p-B --> nadph + (1) h + 6pgl (R1587)
   NADP + beta-D-Glucose 6-phosphate → H+ + NADPH + 6-phospho-D-glucono-1-5-lactone  (cytoplasm)

528. h + mnl + Protein N-pros-phosphohistidine <==> mnl1p + Protein histidine (R0051)
   H+ + D-Mannitol + Protein N-pros-phosphohistidine ⇌ D-mannitol-1-phosphate + Protein histidine  (cytoplasm)
   Genes: CAC0154 and CAC0156

529. h + fru + Protein N-pros-phosphohistidine <==> f1p + Protein histidine (R0072)
   H+ + Protein N-pros-phosphohistidine + D-Fructose ⇌ Protein histidine + D-fructose-1-phosphate  (cytoplasm)
   Genes: CAC0233 and CAC0234

530. f1p <==> dhap + glyald (R0265)
   D-fructose-1-phosphate → Glycerone-phosphate + D-Glyceraldehyde  (cytoplasm)
   Genes: CAC0827

531. atp + f1p <==> adp + fdp (R1107)
   ATP + D-fructose-1-phosphate → ADP + D-fructose-1,6-bisphosphate  (cytoplasm)
   Genes: CAC2951 or CAC0232

532. h + arbt + Protein N-pros-phosphohistidine <==> arbt6p + Protein histidine (R0154)
   H+ + Protein N-pros-phosphohistidine + Ursin ⇌ Protein histidine + Arbutin-6P  (cytoplasm)
   Genes: CAC0532 and CAC0570 and CAC1354 and CAC2995 and CAC3427

533. h + salcn + Protein N-pros-phosphohistidine <==> salc6p + Protein histidine (R0161)
   H+ + Protein N-pros-phosphohistidine + Salicin ⇌ Protein histidine + Salicin-6P  (cytoplasm)
   Genes: CAC0570 and CAC1354 and CAC2995 and CAC3427

534. h + acgal + Protein N-pros-phosphohistidine <==> Protein histidine + N-Acetyl-D-galactosamine 6-phosphate (R0509)
   H+ + Protein N-pros-phosphohistidine + N-Acetyl-D-chondrosamine ⇌ Protein histidine + N-Acetyl-D-galactosamine 6-phosphate  (cytoplasm)
   Genes: CAC1457

535. h + D-Chondrosamine + Protein N-pros-phosphohistidine <==> Protein histidine + D-Galactosamine 6-phosphate (R0510)
   H+ + Protein N-pros-phosphohistidine + D-Chondrosamine ⇌ Protein histidine + D-Galactosamine 6-phosphate  (cytoplasm)
   Genes: CAC1457

536. h + man + Protein N-pros-phosphohistidine <==> man6p + Protein histidine (R0513)
   H+ + Protein N-pros-phosphohistidine + D-Mannose ⇌ Protein histidine + D-mannose-6-phosphate  (cytoplasm)
   Genes: CAC1458 and CAP0066 and CAP0067 and CAP0068

537. man6p <==> man1p (R1126)
   D-mannose-6-phosphate ⇌ D-Mannose1-phosphate  (cytoplasm)
   Genes: CAC2981

538. gtp + man1p <==> ppi + gdpmann (R1125)
   GTP + D-Mannose1-phosphate ⇌ PPi + GDP-mannose  (cytoplasm)
   Genes: CAC2981 Closed in the default model.

539. gdpmann <==> h2o + gdpddman (R0818)
   GDP-mannose ⇌ H2O + GDP-4-dehydro-D-rhamnose  (cytoplasm)
   Genes: CAC2180

540. nadp + gdpfuc <==> nadph + h + gdpddman (R0817)
   NADP + GDP-L-fucose ⇌ H+ + NADPH + GDP-4-dehydro-D-rhamnose  (cytoplasm)
   Genes: CAC2179

541. h + pi + gdpmann --> gdp  + man1p (R1122)
   H+ + Phosphate + GDP-mannose → GDP + D-Mannose1-phosphate  (cytoplasm)
   Genes: CAC2968 and CAC3058 and CAC3072

542. h + galt + Protein N-pros-phosphohistidine <==> galt1p + Protein histidine (R1112)
   H+ + Protein N-pros-phosphohistidine + Dulcose ⇌ Protein histidine + Galactitol 1-phosphate  (cytoplasm)
   Genes: CAC2956 and CAC2957 and CAC2958

543. h + lcts + Protein N-pros-phosphohistidine <==> Lac6p + Protein histidine (R1118)
   H+ + Protein N-pros-phosphohistidine + LACT ⇌ Protein histidine + Lactose-6-phosphate  (cytoplasm)
   Genes: CAC2964 and CAC2965

544. h2o + Lac6p <==> glc-D-B + dgal6p (R1117)
   H2O + Lactose-6-phosphate ⇌ beta-D-Glucose + 6-Phospho-D-galactose  (cytoplasm)
   Genes: CAC2963

545. glc-D <==> glc-D-B (R0445)
   D-Glucose ⇌ beta-D-Glucose  (cytoplasm)
   Genes: CAC1349 Closed in the default model.

546. atp + glc-D-B <==> adp + g6p-B (R0942)
   ATP + beta-D-Glucose → ADP + beta-D-Glucose 6-phosphate  (cytoplasm)
   Genes: CAC2613

547. h2o + cellb <==> (2) glc-D-B (R1356)
   H2O + CELB ⇌ 2 beta-D-Glucose  (cytoplasm)
   Genes: CAP0010 or CAC1084 or CAC0385 Closed in the default model.

548. (2) h2o + Cellulose <==> (2) glc-D-B (R1523)
   2 H2O + Cellulose ⇌ 2 beta-D-Glucose  (cytoplasm)

549. dgal6p <==> tag6p-D (R1111)
   6-Phospho-D-galactose ⇌ D-Tagatose 6-phosphate  (cytoplasm)
   Genes: CAC2953 and CAC2954

550. ctp + tag6p-D -->  cdp + tagdp-D (R0142)
   CTP + D-Tagatose 6-phosphate → CDP + D-Tagatose 1,6-biphosphate  (cytoplasm)
   Genes: CAC0517

551. (0.25) adp + (0.25) udp + (0.25) gdp + (0.25) cdp --> pi + cll_414 (R1429)
   0.25 ADP + 0.25 GDP + 0.25 CDP + 0.25 UDP → Phosphate + RNA  (cytoplasm)

552. atp + cdp <==> adp + ctp (R1543)
   ATP + CDP ⇌ CTP + ADP  (cytoplasm)

553. ctp + trdrd --> h2o + dctp + trdox (R0397)
   CTP + trdrd → H2O + dCTP + trdox  (cytoplasm)
   Genes: CAC1209 or CAC0480 Closed in the default model.

554. ctp + 12dag3p <==> ppi + cdpdag (R0627)
   CTP + 1,2-diacyl-sn-glycerol 3-phosphate ⇌ PPi + CDP-diacylglycerol  (cytoplasm)
   Genes: CAC1792

555. glyc3p + cdpdag <==> cmp + pgp (R0650)
   Glycerol-3-phosphate + CDP-diacylglycerol ⇌ CMP + Phosphatidylglycerophosphate  (cytoplasm)
   Genes: CAC1814 and CAC3596

556. ser-L + cdpdag <==> cmp + ps_PA + h (R1651)
   L-Serine + CDP-diacylglycerol ⇌ H+ + CMP + ps_BS  (cytoplasm)

557. h + ps_PA <==> co2 + pe_PA (R1738)
   H+ + ps_BS ⇌ CO2 + Phosphatidylethanolamine  (cytoplasm)

558. h + h2o + pe_PA <==> ethamp + 12dgr (R1518)
   H+ + H2O + Phosphatidylethanolamine ⇌ 1,2-Diacyl-sn-glycerol + Phosphoethanolamine  (cytoplasm)

559. h + h2o + Plasmenylethanolamine <==> ethamp + 1-Alkenyl-2-acylglycerol (R1525)
   H+ + H2O + Plasmenylethanolamine ⇌ Phosphoethanolamine + 1-Alkenyl-2-acylglycerol  (cytoplasm)

560. atp + 12dgr <==> adp + 12dag3p (R0408)
   ATP + 1,2-Diacyl-sn-glycerol ⇌ ADP + 1,2-diacyl-sn-glycerol 3-phosphate  (cytoplasm)
   Genes: CAC1294

561. 12dag3p <==> pa120 (R1786)
   1,2-diacyl-sn-glycerol 3-phosphate ⇌ 1,2-didodecanoyl-sn-glycerol 3-phosphate  (cytoplasm)

562. coa + pa120 <==> acoa + 1ag3p (R0319)
   CoA + 1,2-didodecanoyl-sn-glycerol 3-phosphate ⇌ Acyl-CoA + 1-Acyl-sn-glycerol 3-phosphate  (cytoplasm)
   Genes: CAC0965

563. acoa + glyc3p <==> coa + 1ag3p (R1739)
   Acyl-CoA + Glycerol-3-phosphate ⇌ CoA + 1-Acyl-sn-glycerol 3-phosphate  (cytoplasm)

564. coa + hdca <==> h2o + acoa (R1603)
   CoA + Palmitate ⇌ H2O + Acyl-CoA  (cytoplasm)

565. acoa + 1-Alkyl-sn-glycero-3-phosphate <==> coa + 2-Acyl-1-alkyl-sn-glycero-3-phosphate (R1740)
   Acyl-CoA + 1-Alkyl-sn-glycero-3-phosphate ⇌ CoA + 2-Acyl-1-alkyl-sn-glycero-3-phosphate  (cytoplasm)

566. atp + 12dgr120 <==> adp + pa120 (R0411)
   ATP + 1,2-Diacyl-sn-glycerol didodecanoyl ⇌ ADP + 1,2-didodecanoyl-sn-glycerol 3-phosphate  (cytoplasm)

567. ctp + pa120 <==> ppi + cdpdddecg (R0632)
   CTP + 1,2-didodecanoyl-sn-glycerol 3-phosphate ⇌ PPi + CDP-1,2-didodecanoylglycerol  (cytoplasm)
   Genes: CAC1792

568. ser-L + cdpdddecg --> cmp + h + ps120 (R0222)
   L-Serine + CDP-1,2-didodecanoylglycerol → H+ + CMP + phosphatidylserine didodecanoyl  (cytoplasm)
   Genes: CAC0676 or CAC0798

569. glyc3p + cdpdddecg <==> cmp + pgp120 (R0658)
   CDP-1,2-didodecanoylglycerol + Glycerol-3-phosphate ⇌ CMP + Phosphatidylglycerophosphate didodecanoyl  (cytoplasm)
   Genes: CAC1814 or CAC3596

570. h2o + pgp120 --> pi + h + pg120 (R0919)
   H2O + Phosphatidylglycerophosphate didodecanoyl → H+ + Phosphate + Phosphatidylglycerol didodecanoyl  (cytoplasm)
   Genes: CAC2438

571. (0.497) pg120 + (0.207) 12dgr + (0.083) mqn8 + (0.0125) 3g12dgr_SA + (0.0623) 3-Phosphatidyl-1-(3-O-L-lysyl)glycerol + (0.0622) clpn120 + (0.0747) cll_416 --> Generic lipid content (R1431)
   0.083 mql7 + 0.207 1,2-Diacyl-sn-glycerol + 0.497 Phosphatidylglycerol didodecanoyl + 0.0622 cardiolipin tetradodecanoyl + 0.0125 Glcbeta1->3acyl2Gro + 0.0623 3-Phosphatidyl-1'-(3'-O-L-lysyl)glycerol + 0.0747 Diglucosyl-diacylglycerol → Generic lipid content  (cytoplasm)

572. lys-L + pg120 <==> h2o + 3-Phosphatidyl-1-(3-O-L-lysyl)glycerol (R1643)
   L-Lysine + Phosphatidylglycerol didodecanoyl ⇌ H2O + 3-Phosphatidyl-1'-(3'-O-L-lysyl)glycerol  (cytoplasm)

573. pg120 + cll_416 <==> 12dgr + Glycerophosphoglycoglycerolipid (R1745)
   Phosphatidylglycerol didodecanoyl + Diglucosyl-diacylglycerol ⇌ 1,2-Diacyl-sn-glycerol + Glycerophosphoglycoglycerolipid  (cytoplasm)

574. h2o + pc_SC <==> cholp + 12dgr (R1521)
   H2O + Lecithin ⇌ 1,2-Diacyl-sn-glycerol + Phosphocholine  (cytoplasm) Closed in the default model.

575. h2o + ptd1ino160 <==> 12dgr + mi1p-D (R1524)
   H2O + 1-Phosphatidyl-myo-inositol ⇌ 1,2-Diacyl-sn-glycerol + Inositol 1-phosphate  (cytoplasm)

576. udpg + 12dgr <==> udp + 3g12dgr_SA (R1626)
   1,2-Diacyl-sn-glycerol + UDP-glucose ⇌ UDP + Glcbeta1->3acyl2Gro  (cytoplasm)

577. udpg + 3g12dgr_SA <==> udp + cll_416 (R1627)
   UDP-glucose + Glcbeta1->3acyl2Gro ⇌ UDP + Diglucosyl-diacylglycerol  (cytoplasm)

578. ctp + pa141 <==> ppi + cdpdtdec7eg (R0628)
   CTP + 1,2-ditetradec-7-enoyl-sn-glycerol 3-phosphate ⇌ PPi + CDP-1,2-ditetradec-7-enoylglycerol  (cytoplasm)
   Genes: CAC1792

579. ser-L + cdpdtdec7eg --> cmp + h + ps141 (R0213)
   L-Serine + CDP-1,2-ditetradec-7-enoylglycerol → H+ + CMP + phosphatidylserine ditetradec-7-enoyl  (cytoplasm)
   Genes: CAC0676 or CAC0798

580. glyc3p + cdpdtdec7eg <==> cmp + pgp141 (R0662)
   CDP-1,2-ditetradec-7-enoylglycerol + Glycerol-3-phosphate ⇌ CMP + Phosphatidylglycerophosphate ditetradec-7-enoyl  (cytoplasm)
   Genes: CAC1814 or CAC3596

581. h2o + pgp141 --> pi + h + pg141 (R0917)
   H2O + Phosphatidylglycerophosphate ditetradec-7-enoyl → H+ + Phosphate + Phosphatidylglycerol ditetradec-7-enoyl  (cytoplasm)
   Genes: CAC2438

582. ctp + pa180 <==> ppi + cdpdodecg (R0630)
   CTP + 1,2-dioctadecanoyl-sn-glycerol 3-phosphate ⇌ PPi + CDP-1,2-dioctadecanoylglycerol  (cytoplasm)
   Genes: CAC1792

583. ser-L + cdpdodecg --> cmp + h + ps180 (R0217)
   L-Serine + CDP-1,2-dioctadecanoylglycerol → H+ + CMP + phosphatidylserine dioctadecanoyl  (cytoplasm)
   Genes: CAC0676 or CAC0798

584. glyc3p + cdpdodecg <==> cmp + pgp180 (R0652)
   CDP-1,2-dioctadecanoylglycerol + Glycerol-3-phosphate ⇌ CMP + Phosphatidylglycerophosphate dioctadecanoyl  (cytoplasm)
   Genes: CAC1814 or CAC3596

585. h2o + pgp180 --> pi + h + pg180 (R0909)
   H2O + Phosphatidylglycerophosphate dioctadecanoyl → H+ + Phosphate + Phosphatidylglycerol dioctadecanoyl  (cytoplasm)
   Genes: CAC2438

586. ctp + pa140 <==> ppi + cdpdtdecg (R0631)
   CTP + 1,2-ditetradecanoyl-sn-glycerol 3-phosphate ⇌ PPi + CDP-1,2-ditetradecanoylglycerol  (cytoplasm)
   Genes: CAC1792

587. ser-L + cdpdtdecg --> cmp + h + ps140 (R0210)
   L-Serine + CDP-1,2-ditetradecanoylglycerol → H+ + CMP + phosphatidylserine ditetradecanoyl  (cytoplasm)
   Genes: CAC0676 or CAC0798

588. glyc3p + cdpdtdecg <==> cmp + pgp140 (R0656)
   CDP-1,2-ditetradecanoylglycerol + Glycerol-3-phosphate ⇌ CMP + Phosphatidylglycerophosphate ditetradecanoyl  (cytoplasm)
   Genes: CAC1814 or CAC3596

589. h2o + pgp140 --> pi + h + pg140 (R0918)
   H2O + Phosphatidylglycerophosphate ditetradecanoyl → H+ + Phosphate + Phosphatidylglycerol ditetradecanoyl  (cytoplasm)
   Genes: CAC2438

590. ctp + pa160 <==> ppi + cdpdhdecg (R0633)
   CTP + 1,2-dihexadecanoyl-sn-glycerol 3-phosphate ⇌ PPi + CDP-1,2-dihexadecanoylglycerol  (cytoplasm)
   Genes: CAC1792

591. ser-L + cdpdhdecg --> cmp + h + ps160 (R0215)
   L-Serine + CDP-1,2-dihexadecanoylglycerol → H+ + CMP + phosphatidylserine dihexadecanoyl  (cytoplasm)
   Genes: CAC0676 or CAC0798

592. glyc3p + cdpdhdecg <==> cmp + pgp160 (R0663)
   CDP-1,2-dihexadecanoylglycerol + Glycerol-3-phosphate ⇌ CMP + Phosphatidylglycerophosphate dihexadecanoyl  (cytoplasm)
   Genes: CAC1814 or CAC3596

593. h2o + pgp160 --> pi + h + pg160 (R0916)
   H2O + Phosphatidylglycerophosphate dihexadecanoyl → H+ + Phosphate + Phosphatidylglycerol dihexadecanoyl  (cytoplasm)
   Genes: CAC2438

594. ctp + pa181 <==> ppi + cdpdodec11eg (R0634)
   CTP + 1,2-dioctadec-11-enoyl-sn-glycerol 3-phosphate ⇌ PPi + CDP-1,2-dioctadec-11-enoylglycerol  (cytoplasm)
   Genes: CAC1792

595. ser-L + cdpdodec11eg --> cmp + h + ps181 (R0216)
   L-Serine + CDP-1,2-dioctadec-11-enoylglycerol → H+ + CMP + phosphatidylserine dioctadec-11-enoyl  (cytoplasm)
   Genes: CAC0676 or CAC0798

596. glyc3p + cdpdodec11eg <==> cmp + pgp181 (R0655)
   CDP-1,2-dioctadec-11-enoylglycerol + Glycerol-3-phosphate ⇌ CMP + Phosphatidylglycerophosphate dioctadec-11-enoyl  (cytoplasm)
   Genes: CAC1814 or CAC3596

597. h2o + pgp181 --> pi + h + pg181 (R0914)
   H2O + Phosphatidylglycerophosphate dioctadec-11-enoyl → H+ + Phosphate + Phosphatidylglycerol dioctadec-11-enoyl  (cytoplasm)
   Genes: CAC2438

598. ctp + 1,2-dianteisopentadecanoyl-sn-glycerol 3-phosphate <==> ppi + CDP-1,2-dianteisopentadecanoylglycerol (R0635)
   CTP + 1,2-dianteisopentadecanoyl-sn-glycerol 3-phosphate ⇌ PPi + CDP-1,2-dianteisopentadecanoylglycerol  (cytoplasm)
   Genes: CAC1792

599. ser-L + CDP-1,2-dianteisopentadecanoylglycerol --> cmp + h + Dianteisopentadecanoylphosphatidylserine (R0212)
   L-Serine + CDP-1,2-dianteisopentadecanoylglycerol → H+ + CMP + Dianteisopentadecanoylphosphatidylserine  (cytoplasm)
   Genes: CAC0676 or CAC0798

600. glyc3p + CDP-1,2-dianteisopentadecanoylglycerol <==> cmp + Dianteisopentadecanoylphosphatidylglycerophosphate (R0654)
   CDP-1,2-dianteisopentadecanoylglycerol + Glycerol-3-phosphate ⇌ CMP + Dianteisopentadecanoylphosphatidylglycerophosphate  (cytoplasm)
   Genes: CAC1814 or CAC3596

601. h2o + Dianteisopentadecanoylphosphatidylglycerophosphate --> pi + h + Dianteisopentadecanoylphosphatidylglycerol (R0911)
   H2O + Dianteisopentadecanoylphosphatidylglycerophosphate → H+ + Phosphate + Dianteisopentadecanoylphosphatidylglycerol  (cytoplasm)
   Genes: CAC2438

602. ctp + pa161 <==> ppi + cdpdhdec9eg (R0636)
   CTP + 1,2-dihexadec-9-enoyl-sn-glycerol 3-phosphate ⇌ PPi + CDP-1,2-dihexadec-9-enoylglycerol  (cytoplasm)
   Genes: CAC1792

603. ser-L + cdpdhdec9eg --> cmp + h + ps161 (R0218)
   L-Serine + CDP-1,2-dihexadec-9-enoylglycerol → H+ + CMP + phosphatidylserine dihexadec-9-enoyl  (cytoplasm)
   Genes: CAC0676 or CAC0798

604. glyc3p + cdpdhdec9eg <==> cmp + pgp161 (R0651)
   CDP-1,2-dihexadec-9-enoylglycerol + Glycerol-3-phosphate ⇌ CMP + Phosphatidylglycerophosphate dihexadec-9-enoyl  (cytoplasm)
   Genes: CAC1814 or CAC3596

605. h2o + pgp161 --> pi + h + pg161 (R0915)
   H2O + Phosphatidylglycerophosphate dihexadec-9-enoyl → H+ + Phosphate + Phosphatidylglycerol dihexadec-9-enoyl  (cytoplasm)
   Genes: CAC2438

606. ctp + 1,2-diisopentadecanoyl-sn-glycerol 3-phosphate <==> ppi + CDP-1,2-diisopentadecanoylglycerol (R0637)
   CTP + 1,2-diisopentadecanoyl-sn-glycerol 3-phosphate ⇌ PPi + CDP-1,2-diisopentadecanoylglycerol  (cytoplasm)
   Genes: CAC1792

607. ser-L + CDP-1,2-diisopentadecanoylglycerol --> cmp + h + Diisopentadecanoylphosphatidylserine (R0221)
   L-Serine + CDP-1,2-diisopentadecanoylglycerol → H+ + CMP + Diisopentadecanoylphosphatidylserine  (cytoplasm)
   Genes: CAC0676 or CAC0798

608. glyc3p + CDP-1,2-diisopentadecanoylglycerol <==> cmp + Diisopentadecanoylphosphatidylglycerophosphate (R0660)
   CDP-1,2-diisopentadecanoylglycerol + Glycerol-3-phosphate ⇌ CMP + Diisopentadecanoylphosphatidylglycerophosphate  (cytoplasm)
   Genes: CAC1814 or CAC3596

609. h2o + Diisopentadecanoylphosphatidylglycerophosphate --> pi + h + Diisopentadecanoylphosphatidylglycerol (R0912)
   H2O + Diisopentadecanoylphosphatidylglycerophosphate → H+ + Phosphate + Diisopentadecanoylphosphatidylglycerol  (cytoplasm)
   Genes: CAC2438

610. ctp + 1,2-diisotetradecanoyl-sn-glycerol 3-phosphate <==> ppi + CDP-1,2-diisotetradecanoylglycerol (R0638)
   CTP + 1,2-diisotetradecanoyl-sn-glycerol 3-phosphate ⇌ PPi + CDP-1,2-diisotetradecanoylglycerol  (cytoplasm)
   Genes: CAC1792

611. ser-L + CDP-1,2-diisotetradecanoylglycerol --> cmp + h + Diisotetradecanoylphosphatidylserine (R0214)
   L-Serine + CDP-1,2-diisotetradecanoylglycerol → H+ + CMP + Diisotetradecanoylphosphatidylserine  (cytoplasm)
   Genes: CAC0676 or CAC0798

612. glyc3p + CDP-1,2-diisotetradecanoylglycerol <==> cmp + Diisotetradecanoylphosphatidylglycerophosphate (R0659)
   CDP-1,2-diisotetradecanoylglycerol + Glycerol-3-phosphate ⇌ CMP + Diisotetradecanoylphosphatidylglycerophosphate  (cytoplasm)
   Genes: CAC1814 or CAC3596

613. h2o + Diisotetradecanoylphosphatidylglycerophosphate --> pi + h + Diisotetradecanoylphosphatidylglycerol (R0913)
   H2O + Diisotetradecanoylphosphatidylglycerophosphate → H+ + Phosphate + Diisotetradecanoylphosphatidylglycerol  (cytoplasm)
   Genes: CAC2438

614. ctp + 1,2-diisoheptadecanoyl-sn-glycerol 3-phosphate <==> ppi + CDP-1,2-diisoheptadecanoylglycerol (R0639)
   CTP + 1,2-diisoheptadecanoyl-sn-glycerol 3-phosphate ⇌ PPi + CDP-1,2-diisoheptadecanoylglycerol  (cytoplasm)
   Genes: CAC1792

615. ser-L + CDP-1,2-diisoheptadecanoylglycerol --> cmp + h + Diisoheptadecanoylphosphatidylserine (R0220)
   L-Serine + CDP-1,2-diisoheptadecanoylglycerol → H+ + CMP + Diisoheptadecanoylphosphatidylserine  (cytoplasm)
   Genes: CAC0676 or CAC0798

616. glyc3p + CDP-1,2-diisoheptadecanoylglycerol <==> cmp + Diisoheptadecanoylphosphatidylglycerophosphate (R0653)
   CDP-1,2-diisoheptadecanoylglycerol + Glycerol-3-phosphate ⇌ CMP + Diisoheptadecanoylphosphatidylglycerophosphate  (cytoplasm)
   Genes: CAC1814 or CAC3596

617. h2o + Diisoheptadecanoylphosphatidylglycerophosphate --> pi + h + Diisoheptadecanoylphosphatidylglycerol (R0907)
   H2O + Diisoheptadecanoylphosphatidylglycerophosphate → H+ + Phosphate + Diisoheptadecanoylphosphatidylglycerol  (cytoplasm)
   Genes: CAC2438

618. ctp + 1,2-dianteisoheptadecanoyl-sn-glycerol 3-phosphate <==> ppi + CDP-1,2-dianteisoheptadecanoylglycerol (R0640)
   CTP + 1,2-dianteisoheptadecanoyl-sn-glycerol 3-phosphate ⇌ PPi + CDP-1,2-dianteisoheptadecanoylglycerol  (cytoplasm)
   Genes: CAC1792

619. ser-L + CDP-1,2-dianteisoheptadecanoylglycerol --> cmp + h + Dianteisoheptadecanoylphosphatidylserine (R0211)
   L-Serine + CDP-1,2-dianteisoheptadecanoylglycerol → H+ + CMP + Dianteisoheptadecanoylphosphatidylserine  (cytoplasm)
   Genes: CAC0676 or CAC0798

620. glyc3p + CDP-1,2-dianteisoheptadecanoylglycerol <==> cmp + Dianteisoheptadecanoylphosphatidylglycerophosphate (R0661)
   CDP-1,2-dianteisoheptadecanoylglycerol + Glycerol-3-phosphate ⇌ CMP + Dianteisoheptadecanoylphosphatidylglycerophosphate  (cytoplasm)
   Genes: CAC1814 or CAC3596

621. h2o + Dianteisoheptadecanoylphosphatidylglycerophosphate --> pi + h + Dianteisoheptadecanoylphosphatidylglycerol (R0908)
   H2O + Dianteisoheptadecanoylphosphatidylglycerophosphate → H+ + Phosphate + Dianteisoheptadecanoylphosphatidylglycerol  (cytoplasm)
   Genes: CAC2438

622. ctp + 2me4p <==> ppi + 4c2me (R1204)
   CTP + 2-C-methyl-D-erythritol4-phosphate ⇌ PPi + 4--cytidine5-diphospho-2-C-methyl-D-erythritol  (cytoplasm)
   Genes: CAC3184

623. atp + 4c2me <==> adp + 2p4c2me (R1082)
   ATP + 4--cytidine5-diphospho-2-C-methyl-D-erythritol ⇌ ADP + 2-phospho-4--cytidine5-diphospho-2-C-methyl-D-erythritol  (cytoplasm)
   Genes: CAC2902

624. 2p4c2me <==> cmp + 2mecdp (R0126)
   2-phospho-4--cytidine5-diphospho-2-C-methyl-D-erythritol ⇌ CMP + 2-C-methyl-D-erythritol2-4-cyclodiphosphate  (cytoplasm)
   Genes: CAC0434

625. nadh + h + 2mecdp --> h2o + nad + h2mb4p (R0644)
   NADH + H+ + 2-C-methyl-D-erythritol2-4-cyclodiphosphate → NAD + H2O + 1-Hydroxy-2-methyl-2-butenyl 4-diphosphate  (cytoplasm)
   Genes: CAC1797

626. (0.25) atp + (0.25) gtp + (0.25) ctp + (0.25) utp --> ppi + cll_414 (R1428)
   0.25 CTP + 0.25 UTP + 0.25 ATP + 0.25 GTP → PPi + RNA  (cytoplasm)

627. ctp + Ribitol 5-phosphate <==> ppi + CDP-ribitol (R1648)
   CTP + Ribitol 5-phosphate ⇌ PPi + CDP-ribitol  (cytoplasm)

628. ctp + glyc3p <==> ppi + cdpglyc (R1649)
   CTP + Glycerol-3-phosphate → PPi + CDPglycerol  (cytoplasm)

629. (24) cdpglyc + Diglucosyl-1,2 distearoylglycerol <==> (24) cmp + Stearoyllipoteichoic acid (n=24), linked, unsubstituted (R1457)
   24 CDPglycerol + Diglucosyl-1,2 distearoylglycerol ⇌ 24 CMP + Stearoyllipoteichoic acid (n=24), linked, unsubstituted  (cytoplasm)

630. (24) uacgam + Stearoyllipoteichoic acid (n=24), linked, unsubstituted <==> (24) udp + Stearoyllipoteichoic acid (n=24), linked, N-acetyl-D-glucosamine (R1060)
   24 UDP-N-acetylglucosamine + Stearoyllipoteichoic acid (n=24), linked, unsubstituted ⇌ 24 UDP + Stearoyllipoteichoic acid (n=24), linked, N-acetyl-D-glucosamine  (cytoplasm)
   Genes: CAC2875

631. (24) udpg + Stearoyllipoteichoic acid (n=24), linked, unsubstituted <==> (24) udp + Stearoyllipoteichoic acid (n=24), linked, glucose substituted (R1454)
   24 UDP-glucose + Stearoyllipoteichoic acid (n=24), linked, unsubstituted ⇌ 24 UDP + Stearoyllipoteichoic acid (n=24), linked, glucose substituted  (cytoplasm)

632. (24) cdpglyc + Diglucosyl-1,2 diisoheptadecanoylglycerol <==> (24) cmp + Isoheptadecanoyllipoteichoic acid (n=24), linked, unsubstituted (R1458)
   24 CDPglycerol + Diglucosyl-1,2 diisoheptadecanoylglycerol ⇌ 24 CMP + Isoheptadecanoyllipoteichoic acid (n=24), linked, unsubstituted  (cytoplasm)

633. (24) uacgam + Isoheptadecanoyllipoteichoic acid (n=24), linked, unsubstituted <==> (24) udp + Isoheptadecanoyllipoteichoic acid (n=24), linked, N-acetyl-D-glucosamine (R1057)
   24 UDP-N-acetylglucosamine + Isoheptadecanoyllipoteichoic acid (n=24), linked, unsubstituted ⇌ 24 UDP + Isoheptadecanoyllipoteichoic acid (n=24), linked, N-acetyl-D-glucosamine  (cytoplasm)
   Genes: CAC2875

634. (24) udpg + Isoheptadecanoyllipoteichoic acid (n=24), linked, unsubstituted <==> (24) udp + Isoheptadecanoyllipoteichoic acid (n=24), linked, glucose substituted (R1455)
   24 UDP-glucose + Isoheptadecanoyllipoteichoic acid (n=24), linked, unsubstituted ⇌ 24 UDP + Isoheptadecanoyllipoteichoic acid (n=24), linked, glucose substituted  (cytoplasm)

635. (24) cdpglyc + Diglucosyl-1,2 dianteisoheptadecanoylglycerol <==> (24) cmp + Anteisoheptadecanoyllipoteichoic acid (n=24), linked, unsubstituted (R1459)
   24 CDPglycerol + Diglucosyl-1,2 dianteisoheptadecanoylglycerol ⇌ 24 CMP + Anteisoheptadecanoyllipoteichoic acid (n=24), linked, unsubstituted  (cytoplasm)

636. (24) uacgam + Anteisoheptadecanoyllipoteichoic acid (n=24), linked, unsubstituted <==> (24) udp + Anteisoheptadecanoyllipoteichoic acid (n=24), linked, N-acetyl-D-glucosamine (R1064)
   24 UDP-N-acetylglucosamine + Anteisoheptadecanoyllipoteichoic acid (n=24), linked, unsubstituted ⇌ 24 UDP + Anteisoheptadecanoyllipoteichoic acid (n=24), linked, N-acetyl-D-glucosamine  (cytoplasm)
   Genes: CAC2875